Reaction: NADH (MNXM10) + trans-Hex-2-enoyl-[acp] (MNXM728714) = Hexanoyl-[acp] (MNXM728619) + NAD(+) (MNXM8)
Not balanced or not checked.
Compounds:
- NADH (MNXM10; chebi:57945), C21H27N7O14P2, charge -2, SMILES NC(=O)C1=CN([C@@H]2O[C@H](COP(=O)([O-])OP(=O)([O-])OC[C@H]3O[C@@H](N4C=NC5=C4N=CN=C5N)[C@H](O)[C@@H]3O)[C@@H](O)[C@H]2O)C=CC1
- trans-Hex-2-enoyl-[acp] (MNXM728714; chebi:10727), C6H9OS*, charge 0, SMILES [*]SC(=O)/C=C/CCC
- Hexanoyl-[acp] (MNXM728619; chebi:5704), C6H11OS*, charge 0, SMILES [*]SC(=O)CCCCC
- NAD(+) (MNXM8; chebi:57540), C21H26N7O14P2, charge -1, SMILES NC(=O)C1=CC=C[N+]([C@@H]2O[C@H](COP(=O)([O-])OP(=O)([O-])OC[C@H]3O[C@@H](N4C=NC5=C4N=CN=C5N)[C@H](O)[C@@H]3O)[C@@H](O)[C@H]2O)=C1

The same reaction in each source database:
- KEGG: Hexanoyl-[acp] + NAD+ <=> trans-Hex-2-enoyl-[acp] + NADH + H+

Names: hexanoyl-[acp]:NAD+ trans-2-oxidoreductase; enoyl-[acyl-carrier-protein] reductase (NADH)
EC numbers: 1.3.1.9 (enoyl-[acyl-carrier-protein] reductase (NADH)); 2.3.1.-
Source identifiers: KEGG R04955
MetaNetX MNXR149054
